methylmercuric chloride (part 2 of 4)
Rattus norvegicus, Comparative Toxicogenomics Database, MeSH C004925

- Bicuculline inhibits the reaction [methylmercuric chloride promotes the reaction [gamma-Aminobutyric Acid results in increased activity of [GABRA6 protein binds to GABRB2 protein binds to GABRG2 protein]]] (PMID 27720918)
- methylmercuric chloride promotes the reaction [gamma-Aminobutyric Acid results in increased activity of [GABRA6 protein binds to GABRB2 protein binds to GABRG2 protein]] (PMID 27720918)
- Thioctic Acid inhibits the reaction [methylmercuric chloride results in decreased expression of GCLC protein] (PMID 32061141)
- Thioctic Acid inhibits the reaction [methylmercuric chloride results in increased expression of GCLC mRNA] (PMID 27298056, 32061141)
- Thioctic Acid inhibits the reaction [methylmercuric chloride results in increased expression of GCLC protein] (PMID 27298056)
- Thioctic Acid inhibits the reaction [methylmercuric chloride results in increased expression of GCLM mRNA] (PMID 32061141)
- Thioctic Acid inhibits the reaction [methylmercuric chloride results in increased expression of GCLM protein] (PMID 32061141)
- fisetin inhibits the reaction [methylmercuric chloride results in decreased expression of GDNF protein] (PMID 30890323)
- fisetin inhibits the reaction [methylmercuric chloride results in increased expression of GFAP protein] (PMID 30890323)
- [Hydrocarbons, Chlorinated co-treated with Polychlorinated Biphenyls co-treated with methylmercuric chloride] results in decreased expression of GFRA1 mRNA (PMID 30744511)
- [Hydrocarbons, Chlorinated co-treated with Polychlorinated Biphenyls co-treated with methylmercuric chloride] results in decreased expression of GFRA2 mRNA (PMID 30744511)
- Polyphenols inhibits the reaction [methylmercuric chloride results in increased activity of GLS protein] (PMID 22223486)
- Thioctic Acid inhibits the reaction [methylmercuric chloride results in increased activity of GLS protein] (PMID 32061141)
- Polyphenols inhibits the reaction [methylmercuric chloride results in decreased activity of GLUL protein] (PMID 22223486)
- estradiol 17 beta-cypionate affects the reaction [methylmercuric chloride affects the secretion of GNRH1 protein] (PMID 16406600)
- [Hydrocarbons, Chlorinated co-treated with Polychlorinated Biphenyls co-treated with methylmercuric chloride] results in increased expression of GPM6A mRNA (PMID 30744511)
- [Hydrocarbons, Chlorinated co-treated with Polychlorinated Biphenyls co-treated with methylmercuric chloride] results in decreased expression of GPSM1 mRNA (PMID 30744511)
- alpha-Linolenic Acid inhibits the reaction [methylmercuric chloride results in increased activity of GPT protein] (PMID 22269903)
- eleostearic acid inhibits the reaction [methylmercuric chloride results in increased activity of GPT protein] (PMID 22269903)
- [naringenin co-treated with methylmercuric chloride] results in decreased activity of GPT protein (PMID 38308452)
- Thioctic Acid inhibits the reaction [methylmercuric chloride results in decreased expression of GPX1 protein] (PMID 32061141)
- Thioctic Acid inhibits the reaction [methylmercuric chloride results in increased expression of GPX1 mRNA] (PMID 32061141)
- Polyphenols inhibits the reaction [methylmercuric chloride results in decreased expression of GRIN1 mRNA] (PMID 22223486)
- Polyphenols inhibits the reaction [methylmercuric chloride results in decreased expression of GRIN1 protein] (PMID 22223486)
- Thioctic Acid inhibits the reaction [methylmercuric chloride results in decreased expression of GRIN1 mRNA] (PMID 32061141)
- Thioctic Acid inhibits the reaction [methylmercuric chloride results in decreased expression of GRIN1 protein] (PMID 32061141)
- Polyphenols inhibits the reaction [methylmercuric chloride results in decreased expression of GRIN2A mRNA] (PMID 22223486)
- Polyphenols inhibits the reaction [methylmercuric chloride results in decreased expression of GRIN2A protein] (PMID 22223486)
- Thioctic Acid inhibits the reaction [methylmercuric chloride results in decreased expression of GRIN2A mRNA] (PMID 32061141)
- Thioctic Acid inhibits the reaction [methylmercuric chloride results in decreased expression of GRIN2A protein] (PMID 32061141)
- methylmercuric chloride results in decreased phosphorylation of and results in increased activity of GSK3B protein (PMID 28821999)
- Thioctic Acid inhibits the reaction [methylmercuric chloride results in decreased activity of GSS protein] (PMID 32061141)
- [Hydrocarbons, Chlorinated co-treated with Polychlorinated Biphenyls co-treated with methylmercuric chloride] results in increased expression of GSTA3 mRNA (PMID 30744511)
- [Hydrocarbons, Chlorinated co-treated with Polychlorinated Biphenyls co-treated with methylmercuric chloride] results in increased expression of GSTA4 mRNA (PMID 30744511)
- [Hydrocarbons, Chlorinated co-treated with Polychlorinated Biphenyls co-treated with methylmercuric chloride] results in increased expression of GSTA5 mRNA (PMID 30744511)
- [Hydrocarbons, Chlorinated co-treated with Polychlorinated Biphenyls co-treated with methylmercuric chloride co-treated with Dibenzofurans, Polychlorinated co-treated with Polychlorinated Dibenzodioxins] results in increased expression of GSTM2 mRNA (PMID 30744511)
- [Hydrocarbons, Chlorinated co-treated with Polychlorinated Biphenyls co-treated with methylmercuric chloride] results in increased expression of GSTM2 mRNA (PMID 30744511)
- [Hydrocarbons, Chlorinated co-treated with Polychlorinated Biphenyls co-treated with methylmercuric chloride co-treated with Dibenzofurans, Polychlorinated co-treated with Polychlorinated Dibenzodioxins] results in increased expression of GSTT3 mRNA (PMID 30744511)
- [Hydrocarbons, Chlorinated co-treated with Polychlorinated Biphenyls co-treated with methylmercuric chloride] results in decreased expression of H1F4 mRNA (PMID 30744511)
- [Hydrocarbons, Chlorinated co-treated with Polychlorinated Biphenyls co-treated with methylmercuric chloride] results in decreased expression of HBA-A3 mRNA (PMID 30744511)
- MIR206 inhibits the reaction [methylmercuric chloride results in increased expression of HDAC4 protein] (PMID 29522201)
- 2-Methoxyestradiol promotes the reaction [methylmercuric chloride results in decreased expression of HIF1A protein] (PMID 31850806)
- 6-hydroxy-2,5,7,8-tetramethylchroman-2-carboxylic acid inhibits the reaction [methylmercuric chloride results in decreased expression of HIF1A protein] (PMID 31850806)
- Acetylcysteine inhibits the reaction [methylmercuric chloride results in decreased expression of HIF1A protein] (PMID 31850806)
- benzyloxycarbonylleucyl-leucyl-leucine aldehyde inhibits the reaction [methylmercuric chloride results in decreased expression of HIF1A protein] (PMID 31850806)
- cobaltous chloride inhibits the reaction [methylmercuric chloride results in decreased expression of HIF1A protein] (PMID 31850806)
- Cycloheximide promotes the reaction [methylmercuric chloride results in decreased expression of HIF1A protein] (PMID 31850806)
- protocatechuic acid inhibits the reaction [methylmercuric chloride results in decreased expression of HIF1A protein] (PMID 31850806)
- Acetylcysteine inhibits the reaction [methylmercuric chloride results in increased expression of HMOX1 protein] (PMID 36813253)
- [methylmercuric chloride affects the localization of NFE2L2 protein] which results in increased expression of HMOX1 mRNA (PMID 20421342)
- Thioctic Acid inhibits the reaction [methylmercuric chloride results in increased expression of HMOX1 mRNA] (PMID 27298056, 32061141)
- Thioctic Acid inhibits the reaction [methylmercuric chloride results in increased expression of HMOX1 protein] (PMID 27298056, 32061141)
- Acetylcysteine inhibits the reaction [methylmercuric chloride results in increased expression of HSPA1A protein] (PMID 36813253)
- [Hydrocarbons, Chlorinated co-treated with Polychlorinated Biphenyls co-treated with methylmercuric chloride] results in decreased expression of HSPA1B mRNA (PMID 30744511)
- [Hydrocarbons, Chlorinated co-treated with Polychlorinated Biphenyls co-treated with methylmercuric chloride] results in decreased expression of HSPB1 mRNA (PMID 30744511)
- Bee Venoms inhibits the reaction [methylmercuric chloride results in increased expression of IFNG protein] (PMID 34062221)
- [Hydrocarbons, Chlorinated co-treated with Polychlorinated Biphenyls co-treated with methylmercuric chloride co-treated with Dibenzofurans, Polychlorinated co-treated with Polychlorinated Dibenzodioxins] results in decreased expression of IGFBP6 mRNA (PMID 30744511)
- [Hydrocarbons, Chlorinated co-treated with Polychlorinated Biphenyls co-treated with methylmercuric chloride] results in increased expression of IGFBP6 mRNA (PMID 30744511)
- Bee Venoms inhibits the reaction [methylmercuric chloride results in decreased expression of IL10 protein] (PMID 34062221)
- Bee Venoms inhibits the reaction [methylmercuric chloride results in increased expression of IL1B protein] (PMID 34062221)
- [Hydrocarbons, Chlorinated co-treated with Polychlorinated Biphenyls co-treated with methylmercuric chloride] results in decreased expression of INMT mRNA (PMID 30744511)
- [Hydrocarbons, Chlorinated co-treated with Polychlorinated Biphenyls co-treated with methylmercuric chloride co-treated with Dibenzofurans, Polychlorinated co-treated with Polychlorinated Dibenzodioxins] results in increased expression of IRX1 mRNA (PMID 30744511)
- [Hydrocarbons, Chlorinated co-treated with Polychlorinated Biphenyls co-treated with methylmercuric chloride] results in increased expression of ISG20 mRNA (PMID 30744511)
- Acetylcysteine inhibits the reaction [methylmercuric chloride results in increased expression of and results in increased phosphorylation of JUN protein] (PMID 36813253)
- methylmercuric chloride results in increased expression of and results in increased phosphorylation of JUN protein (PMID 36813253)
- JUND affects the reaction [methylmercuric chloride results in increased expression of REST mRNA] (PMID 29522201)
- JUND affects the reaction [methylmercuric chloride results in increased expression of SP4 mRNA] (PMID 29522201)
- methylmercuric chloride promotes the reaction [JUND protein binds to REST promoter] (PMID 29522201)
- methylmercuric chloride promotes the reaction [JUND protein binds to SP4 promoter] (PMID 29522201)
- MIR206 inhibits the reaction [methylmercuric chloride promotes the reaction [JUND protein binds to REST promoter]] (PMID 29522201)
- MIR206 inhibits the reaction [methylmercuric chloride promotes the reaction [JUND protein binds to SP4 promoter]] (PMID 29522201)
- [Hydrocarbons, Chlorinated co-treated with Polychlorinated Biphenyls co-treated with methylmercuric chloride] results in increased expression of KCNK2 mRNA (PMID 30744511)
- [Hydrocarbons, Chlorinated co-treated with Polychlorinated Biphenyls co-treated with methylmercuric chloride co-treated with Dibenzofurans, Polychlorinated co-treated with Polychlorinated Dibenzodioxins] results in decreased expression of KLKB1 mRNA (PMID 30744511)
- estradiol 17 beta-cypionate affects the reaction [methylmercuric chloride affects the secretion of LHB protein] (PMID 16406600)
- fisetin inhibits the reaction [methylmercuric chloride results in decreased expression of LIN7A mRNA] (PMID 30890323)
- [Hydrocarbons, Chlorinated co-treated with Polychlorinated Biphenyls co-treated with methylmercuric chloride] results in increased expression of LOX mRNA (PMID 30744511)
- [Hydrocarbons, Chlorinated co-treated with Polychlorinated Biphenyls co-treated with methylmercuric chloride] results in increased expression of LRP5 mRNA (PMID 30744511)
- [Hydrocarbons, Chlorinated co-treated with Polychlorinated Biphenyls co-treated with methylmercuric chloride] results in decreased expression of LTC4S mRNA (PMID 30744511)
- [Hydrocarbons, Chlorinated co-treated with Polychlorinated Biphenyls co-treated with methylmercuric chloride co-treated with Dibenzofurans, Polychlorinated co-treated with Polychlorinated Dibenzodioxins] results in increased expression of MAB21L3 mRNA (PMID 30744511)
- [Hydrocarbons, Chlorinated co-treated with Polychlorinated Biphenyls co-treated with methylmercuric chloride] results in increased expression of MAGED2 mRNA (PMID 30744511)
- Acetylcysteine inhibits the reaction [methylmercuric chloride results in decreased expression of and results in increased phosphorylation of MAPK1 protein] (PMID 36813253)
- methylmercuric chloride results in decreased expression of and results in increased phosphorylation of MAPK1 protein (PMID 36813253)
- Thioctic Acid inhibits the reaction [methylmercuric chloride results in increased phosphorylation of MAPK1 protein] (PMID 32061141)
- Acetylcysteine inhibits the reaction [methylmercuric chloride results in decreased expression of and results in increased phosphorylation of MAPK3 protein] (PMID 36813253)
- methylmercuric chloride results in decreased expression of and results in increased phosphorylation of MAPK3 protein (PMID 36813253)
- Thioctic Acid inhibits the reaction [methylmercuric chloride results in increased phosphorylation of MAPK3 protein] (PMID 32061141)
- Acetylcysteine inhibits the reaction [methylmercuric chloride results in increased phosphorylation of MAPK8 protein] (PMID 36813253)
- exoenzyme C3, Clostridium botulinum inhibits the reaction [methylmercuric chloride results in decreased expression of MAPT protein] (PMID 20869980)
- fasudil inhibits the reaction [methylmercuric chloride results in decreased expression of MAPT protein] (PMID 20869980)
- Y 27632 inhibits the reaction [methylmercuric chloride results in decreased expression of MAPT protein] (PMID 20869980)
- [Hydrocarbons, Chlorinated co-treated with Polychlorinated Biphenyls co-treated with methylmercuric chloride co-treated with Dibenzofurans, Polychlorinated co-treated with Polychlorinated Dibenzodioxins] results in increased expression of ME1 mRNA (PMID 30744511)
- methylmercuric chloride inhibits the reaction [MECP2 protein binds to MMP9 promoter] (PMID 28526320)
- [Hydrocarbons, Chlorinated co-treated with Polychlorinated Biphenyls co-treated with methylmercuric chloride co-treated with Dibenzofurans, Polychlorinated co-treated with Polychlorinated Dibenzodioxins] results in increased expression of MIF mRNA (PMID 30744511)
- MIR206 inhibits the reaction [methylmercuric chloride results in increased expression of REST mRNA] (PMID 29522201)
- MIR206 inhibits the reaction [methylmercuric chloride results in increased expression of REST protein] (PMID 29522201)
- MIR206 inhibits the reaction [methylmercuric chloride results in increased expression of SP4 mRNA] (PMID 29522201)
- MIR206 inhibits the reaction [methylmercuric chloride results in increased expression of SP4 protein] (PMID 29522201)
- MIR206 results in decreased susceptibility to methylmercuric chloride (PMID 29522201)
- [Hydrocarbons, Chlorinated co-treated with Polychlorinated Biphenyls co-treated with methylmercuric chloride] results in increased expression of MLC1 mRNA (PMID 30744511)
- [Hydrocarbons, Chlorinated co-treated with Polychlorinated Biphenyls co-treated with methylmercuric chloride] results in decreased expression of MMD2 mRNA (PMID 30744511)
- SB 3CT compound inhibits the reaction [methylmercuric chloride results in increased expression of MMP9 protein] (PMID 28526320)
- [Hydrocarbons, Chlorinated co-treated with Polychlorinated Biphenyls co-treated with methylmercuric chloride] results in increased expression of MYO7B mRNA (PMID 30744511)
- [Hydrocarbons, Chlorinated co-treated with Polychlorinated Biphenyls co-treated with methylmercuric chloride co-treated with Dibenzofurans, Polychlorinated co-treated with Polychlorinated Dibenzodioxins] results in decreased expression of NAMPT mRNA (PMID 30744511)
- [Hydrocarbons, Chlorinated co-treated with Polychlorinated Biphenyls co-treated with methylmercuric chloride] results in increased expression of NAT8 mRNA (PMID 30744511)
- [Hydrocarbons, Chlorinated co-treated with Polychlorinated Biphenyls co-treated with methylmercuric chloride co-treated with Dibenzofurans, Polychlorinated co-treated with Polychlorinated Dibenzodioxins] results in increased expression of NAT8F4 mRNA (PMID 30744511)
- [Hydrocarbons, Chlorinated co-treated with Polychlorinated Biphenyls co-treated with methylmercuric chloride] results in increased expression of NFATC4 mRNA (PMID 30744511)
- Acetylcysteine inhibits the reaction [methylmercuric chloride results in increased expression of NFE2L2 protein] (PMID 36813253)
- [methylmercuric chloride affects the localization of NFE2L2 protein] which results in increased expression of NQO1 mRNA (PMID 20421342)
- [methylmercuric chloride affects the localization of NFE2L2 protein] which results in increased expression of SLC7A11 mRNA (PMID 20421342)
- NFE2L2 protein results in decreased susceptibility to methylmercuric chloride (PMID 20421342)
- Thioctic Acid inhibits the reaction [methylmercuric chloride results in increased expression of NFE2L2 mRNA] (PMID 27298056, 32061141)
- Thioctic Acid inhibits the reaction [methylmercuric chloride results in increased expression of NFE2L2 protein] (PMID 27298056, 32061141)
- [Hydrocarbons, Chlorinated co-treated with Polychlorinated Biphenyls co-treated with methylmercuric chloride] results in decreased expression of NFIL3 mRNA (PMID 30744511)
- [Hydrocarbons, Chlorinated co-treated with Polychlorinated Biphenyls co-treated with methylmercuric chloride] results in increased expression of NQO1 mRNA (PMID 30744511)
- [Hydrocarbons, Chlorinated co-treated with Polychlorinated Biphenyls co-treated with methylmercuric chloride] results in increased expression of NR0B2 mRNA (PMID 30744511)
- [Hydrocarbons, Chlorinated co-treated with Polychlorinated Biphenyls co-treated with methylmercuric chloride] results in increased expression of NRARP mRNA (PMID 30744511)
- fisetin inhibits the reaction [methylmercuric chloride results in decreased expression of NRGN mRNA] (PMID 30890323)
- Bee Venoms inhibits the reaction [methylmercuric chloride results in decreased expression of OCLN mRNA] (PMID 34062221)
- [Hydrocarbons, Chlorinated co-treated with Polychlorinated Biphenyls co-treated with methylmercuric chloride] results in decreased expression of ONECUT1 mRNA (PMID 30744511)
- [Hydrocarbons, Chlorinated co-treated with Polychlorinated Biphenyls co-treated with methylmercuric chloride] results in decreased expression of PARP14 mRNA (PMID 30744511)
- [Hydrocarbons, Chlorinated co-treated with Polychlorinated Biphenyls co-treated with methylmercuric chloride] results in increased expression of PBLD mRNA (PMID 30744511)
- [Hydrocarbons, Chlorinated co-treated with Polychlorinated Biphenyls co-treated with methylmercuric chloride] results in increased expression of PIR mRNA (PMID 30744511)
- [Hydrocarbons, Chlorinated co-treated with Polychlorinated Biphenyls co-treated with methylmercuric chloride co-treated with Dibenzofurans, Polychlorinated co-treated with Polychlorinated Dibenzodioxins] results in increased expression of PRKCDBP mRNA (PMID 30744511)
- [Hydrocarbons, Chlorinated co-treated with Polychlorinated Biphenyls co-treated with methylmercuric chloride] results in increased expression of PRKCDBP mRNA (PMID 30744511)
- [Hydrocarbons, Chlorinated co-treated with Polychlorinated Biphenyls co-treated with methylmercuric chloride] results in decreased expression of PSD mRNA (PMID 30744511)
- [Hydrocarbons, Chlorinated co-treated with Polychlorinated Biphenyls co-treated with methylmercuric chloride] results in decreased expression of RATNP-3B mRNA (PMID 30744511)
- [Hydrocarbons, Chlorinated co-treated with Polychlorinated Biphenyls co-treated with methylmercuric chloride] results in increased expression of RGS4 mRNA (PMID 30744511)
- RHOA protein results in decreased susceptibility to methylmercuric chloride (PMID 22223485)
- [Hydrocarbons, Chlorinated co-treated with Polychlorinated Biphenyls co-treated with methylmercuric chloride] results in increased expression of RT1-BB mRNA (PMID 30744511)
- [Hydrocarbons, Chlorinated co-treated with Polychlorinated Biphenyls co-treated with methylmercuric chloride] results in increased expression of SDR16C6 mRNA (PMID 30744511)
- [Hydrocarbons, Chlorinated co-treated with Polychlorinated Biphenyls co-treated with methylmercuric chloride] results in increased expression of SELENBP1 mRNA (PMID 30744511)
- [Hydrocarbons, Chlorinated co-treated with Polychlorinated Biphenyls co-treated with methylmercuric chloride] results in decreased expression of SERPINB7 mRNA (PMID 30744511)
- [Hydrocarbons, Chlorinated co-treated with Polychlorinated Biphenyls co-treated with methylmercuric chloride] results in decreased expression of SLC16A11 mRNA (PMID 30744511)
- Thioctic Acid inhibits the reaction [methylmercuric chloride results in decreased expression of SLC1A1 protein] (PMID 32061141)
- Thioctic Acid inhibits the reaction [methylmercuric chloride results in increased expression of SLC1A1 mRNA] (PMID 32061141)
- methylmercuric chloride results in decreased expression of and results in decreased activity of SLC1A2 protein (PMID 22966415)
- Riluzole inhibits the reaction [methylmercuric chloride results in decreased expression of and results in decreased activity of SLC1A2 protein] (PMID 22966415)
- Riluzole inhibits the reaction [methylmercuric chloride results in decreased expression of SLC1A2 mRNA] (PMID 22966415)
- methylmercuric chloride results in decreased expression of and results in decreased activity of SLC1A3 protein (PMID 22966415)
- Riluzole inhibits the reaction [methylmercuric chloride results in decreased expression of and results in decreased activity of SLC1A3 protein] (PMID 22966415)
- Riluzole inhibits the reaction [methylmercuric chloride results in decreased expression of SLC1A3 mRNA] (PMID 22966415)
- 2-Methoxyestradiol promotes the reaction [methylmercuric chloride results in decreased expression of SLC2A1 protein] (PMID 31850806)
- benzyloxycarbonylleucyl-leucyl-leucine aldehyde inhibits the reaction [methylmercuric chloride results in decreased expression of SLC2A1 protein] (PMID 31850806)
- cobaltous chloride inhibits the reaction [methylmercuric chloride results in decreased expression of SLC2A1 protein] (PMID 31850806)
- protocatechuic acid inhibits the reaction [methylmercuric chloride results in decreased expression of SLC2A1 protein] (PMID 31850806)
- [Hydrocarbons, Chlorinated co-treated with Polychlorinated Biphenyls co-treated with methylmercuric chloride] results in decreased expression of SLC34A2 mRNA (PMID 30744511)
- [Hydrocarbons, Chlorinated co-treated with Polychlorinated Biphenyls co-treated with methylmercuric chloride co-treated with Dibenzofurans, Polychlorinated co-treated with Polychlorinated Dibenzodioxins] results in increased expression of SLC35C2 mRNA (PMID 30744511)
- [Hydrocarbons, Chlorinated co-treated with Polychlorinated Biphenyls co-treated with methylmercuric chloride] results in increased expression of SLC35C2 mRNA (PMID 30744511)
- Thioctic Acid inhibits the reaction [methylmercuric chloride results in decreased expression of SLC7A11 protein] (PMID 32061141)
- Thioctic Acid inhibits the reaction [methylmercuric chloride results in increased expression of SLC7A11 mRNA] (PMID 32061141)
- Acetylcysteine inhibits the reaction [methylmercuric chloride results in decreased expression of SOD1 protein] (PMID 36813253)
- fisetin inhibits the reaction [methylmercuric chloride results in decreased expression of STX1A mRNA] (PMID 30890323)
- [Hydrocarbons, Chlorinated co-treated with Polychlorinated Biphenyls co-treated with methylmercuric chloride co-treated with Dibenzofurans, Polychlorinated co-treated with Polychlorinated Dibenzodioxins] results in increased expression of SULT1B1 mRNA (PMID 30744511)
- [Hydrocarbons, Chlorinated co-treated with Polychlorinated Biphenyls co-treated with methylmercuric chloride] results in increased expression of SULT1B1 mRNA (PMID 30744511)
- [Hydrocarbons, Chlorinated co-treated with Polychlorinated Biphenyls co-treated with methylmercuric chloride] results in increased expression of TAP2 mRNA (PMID 30744511)
- Bee Venoms inhibits the reaction [methylmercuric chloride results in increased expression of TGFB1 mRNA] (PMID 34062221)
- [Hydrocarbons, Chlorinated co-treated with Polychlorinated Biphenyls co-treated with methylmercuric chloride] results in decreased expression of THUMPD1 mRNA (PMID 30744511)
- Bee Venoms inhibits the reaction [methylmercuric chloride results in decreased expression of TJP1 mRNA] (PMID 34062221)
- Bee Venoms inhibits the reaction [methylmercuric chloride results in increased expression of TNF protein] (PMID 34062221)
- [Hydrocarbons, Chlorinated co-treated with Polychlorinated Biphenyls co-treated with methylmercuric chloride] results in increased expression of TPD52L1 mRNA (PMID 30744511)
- [Hydrocarbons, Chlorinated co-treated with Polychlorinated Biphenyls co-treated with methylmercuric chloride co-treated with Dibenzofurans, Polychlorinated co-treated with Polychlorinated Dibenzodioxins] results in increased expression of TSKU mRNA (PMID 30744511)
- [Hydrocarbons, Chlorinated co-treated with Polychlorinated Biphenyls co-treated with methylmercuric chloride] results in increased expression of TSKU mRNA (PMID 30744511)
- [Hydrocarbons, Chlorinated co-treated with Polychlorinated Biphenyls co-treated with methylmercuric chloride co-treated with Dibenzofurans, Polychlorinated co-treated with Polychlorinated Dibenzodioxins] results in increased expression of UBD mRNA (PMID 30744511)
